EC 1.21.1.1: iodotyrosine deiodinase (BRENDA) (part 2 of 2)
Reaction: 3-iodo-L-tyrosine + NADP+ + Iodide = 3,5-diiodo-L-tyrosine + NADPH + H+

de la Cruz, I.P.; Ma, L.; Horvitz, H.R. The Caenorhabditis elegans iodotyrosine deiodinase ortholog SUP-18 functions through a conserved channel SC-box to regulate the muscle two-pore domain potassium channel SUP-9 (2014), PLoS Genet., 10, e1004175.
Organisms: Caenorhabditis elegans
Protein: sup-10 (Q17374) (gene sup-18)
Cofactors: FMN (the FMN-binding site of mammalian IYD is conserved in SUP-18, FMN appears to require catalytic activity to function); NADH
Activators (+): an evolutionarily conserved serine-cysteine-rich region in the C-terminal cytoplasmic domain of SUP-9 is required for its specific activation by SUP-18
Function: malfunction (increased sup-18(+) expression in body-wall muscles specifically enhances the behavioral defects of sup-10(n983gf) mutants); metabolism (genetic analyses suggest that SUP-10 can function with SUP-18 to activate SUP-9 through a pathway that is independent of the presumptive SUP-9 regulatory subunit UNC-93. The SUP-9 two-pore domain K+ channel is most closely related to human TASK-3. unc-93 encodes a conserved multi-pass transmembrane protein. An evolutionarily conserved serine-cysteine-rich region in the C-terminal cytoplasmic domain of SUP-9 is required for its specific activation by SUP-10 and SUP-18 but not by UNC-93); physiological function (the NADH oxidase/flavin reductase, an orthologue of mammalian iodotyrosine deiodinase (IYD), functions in iodine recycling and is important for the biosynthesis of thyroid hormones that regulate metabolism. The enzyme SUP-18 is a type-I transmembrane protein with an NADH oxidase/flavin reductase domain that resides intracellularly and can function without plasma membrane localization. The enzyme regulates the activity of the muscle two-pore domain potassium SUP-9 channel using NADH as a coenzyme and thus couples the metabolic state of muscle cells to muscle membrane excitability)
Localisation: membrane (enzyme SUP-18 is a type-I transmembrane protein that can function independently of membrane anchoring)
Source tissue: body wall muscle
Variants: G258D (a naturally occuring sup-18 loss-of-function mutation); G258S (a naturally occuring sup-18 loss-of-function mutation); G280R (a naturally occuring sup-18 loss-of-function mutation); naturally occuring sup-18 loss-of-function mutations, e.g. splice-junction mutants and spontaneaous mutations, overview; R289K (a naturally occuring sup-18 loss-of-function mutation); S137N (a naturally occuring sup-18 loss-of-function mutation); T271I (a naturally occuring sup-18 loss-of-function mutation); T322P (a naturally occuring sup-18 loss-of-function mutation)
Cloning: gene sup-18, genotyping, encodes the Caenorhabditis elegans orthologue of mammalian iodotyrosine deiodinase (IYD)
Names used: NADH oxidase/flavin reductase; SUP-18; SUP-18 IYD

Sun, Z.; Su, Q.; Rokita, S.E. The distribution and mechanism of iodotyrosine deiodinase defied expectations (2017), Arch. Biochem. Biophys., 632, 77-87 .
Organisms: Homo sapiens
Protein: IYD (Q6PHW0)
Natural substrates and products: 3-iodo-L-tyrosine + NADP+ + iodide -> 3,5-diiodo-L-tyrosine + NADPH + H+; L-tyrosine + NADP+ + iodide -> 3-iodo-L-tyrosine + NADPH + H+; L-tyrosine + NADP+ + iodide -> 3,5-diiodo-L-tyrosine + NADPH + H+ (overall reaction)
Substrates and products: 3-bromo-L-tyrosine + NADP+ + bromide -> 3,5-dibromo-L-tyrosine + NADPH + H+; 3-chloro-L-tyrosine + NADP+ + chloride -> 3,5-dichloro-L-tyrosine + NADPH + H+ (low activity)
Cofactors: FMN; NADP+
Names used: IYD

Ingavat, N.; Kavran, J.M.; Sun, Z.; Rokita, S.E. Active site binding is not sufficient for reductive deiodination by iodotyrosine deiodinase (2017), Biochemistry, 56, 1130-1139 .
Organisms: Homo sapiens
Protein: IYD (F4KU78)
Natural substrates and products: 3-iodo-L-tyrosine + NADP+ + iodide -> 3,5-diiodo-L-tyrosine + NADPH + H+; L-tyrosine + NADP+ + iodide -> 3-iodo-L-tyrosine + NADPH + H+; L-tyrosine + NADP+ + iodide -> 3,5-diiodo-L-tyrosine + NADPH + H+ (overall reaction)
Substrates and products: 2-iodophenol + NADP+ + iodide -> ? (2-iodophenol binds very weakly to the enzyme and is dehalogenated with a catalytic efficiency that is more than 4 orders of magnitude lower than that for 3-iodo-L-tyrosine)
Cofactors: FMN; NADP+
KM: 0.0073 mM for 3-iodo-L-tyrosine (pH and temperature not specified in the publication); 4.1 mM for 2-iodophenol (pH and temperature not specified in the publication)
kcat: 0.004 s-1 for 2-iodophenol (pH and temperature not specified in the publication); 0.0102 s-1 for 3-iodo-L-tyrosine (pH and temperature not specified in the publication)
kcat/KM: 0.0001 mM-1 s-1 for 2-iodophenol (pH and temperature not specified in the publication); 14 mM-1 s-1 for 3-iodo-L-tyrosine (pH and temperature not specified in the publication)
Subunits: x * 30000, SDS-PAGE
Crystal structure: hanging drop vapor diffusion method, using 80 mM Tris-HCl pH 8.5, 100 mM MgCl2, 24% (w/v) PEG 4000 and 20% glycerol
Purification: Ni-NTA column chromatography and 200 gel filtration
Names used: IYD

Phatarphekar, A.; Rokita, S.E. Functional analysis of iodotyrosine deiodinase from Drosophila melanogaster (2016), Protein Sci., 25, 2187-2195 .
Organisms: Drosophila melanogaster
Protein: Iyd (E1JIB2)
Natural substrates and products: 3-iodo-L-tyrosine + NADP+ + iodide -> 3,5-diiodo-L-tyrosine + NADPH + H+; L-tyrosine + NADP+ + iodide -> 3-iodo-L-tyrosine + NADPH + H+; L-tyrosine + NADP+ + iodide -> 3,5-diiodo-L-tyrosine + NADPH + H+ (overall reaction)
Substrates and products: 3-bromo-L-tyrosine + NADP+ + bromide -> 3,5-dibromo-L-tyrosine + NADPH + H+; 3-chloro-L-tyrosine + NADP+ + chloride -> 3,5-dichloro-L-tyrosine + NADPH + H+; no activity with 3-fluoro-L-tyrosine
Cofactors: FMN; NADP+
KM: 0.008 mM for 3-bromo-L-tyrosine (at pH 7.4, temperature not specified in the publication); 0.014 mM for 3-iodo-L-tyrosine (at pH 7.4, temperature not specified in the publication); 0.021 mM for 3-chloro-L-tyrosine (at pH 7.4, temperature not specified in the publication)
kcat: 0.05 s-1 for 3-chloro-L-tyrosine (at pH 7.4, temperature not specified in the publication); 0.069 s-1 for 3-bromo-L-tyrosine (at pH 7.4, temperature not specified in the publication); 0.12 s-1 for 3-iodo-L-tyrosine (at pH 7.4, temperature not specified in the publication)
kcat/KM: 2400 mM-1 s-1 for 3-chloro-L-tyrosine (at pH 7.4, temperature not specified in the publication); 9000 mM-1 s-1 for 3-iodo-L-tyrosine (at pH 7.4, temperature not specified in the publication); 9000 mM-1 s-1 for 3-bromo-L-tyrosine (at pH 7.4, temperature not specified in the publication)
Variants: E154Q (the mutation diminishes the affinity of the enzyme for 3,5-diiodo-L-tyrosine by 30fold); K179Q (the mutation diminishes the affinity of the enzyme for 3,5-diiodo-L-tyrosine by 46fold); Y158F (the mutation results in a 7fold decrease in the enzyme's affinity for 3,5-diiodo-L-tyrosine)
Cloning: expressed in Escherichia coli
Purification: Ni2+ affinity column chromatography
Names used: IYD